MNXR204319: reaction in the MetaNetX namespace

Reaction: PMF (MNXM01) [side 1] + sec-butylamine (MNXM739748) [side 1] = PMF (MNXM01) [side 2] + sec-butylamine (MNXM739748) [side 2]
Mass and charge balanced. Transport between compartments.

The same reaction in each source database:
- VMH BUTAMt2r: h [extracellular] + n-butylamine [extracellular] => h [cytosol] + n-butylamine [cytosol]
- VMH BUTAMt2rpp: h [periplasm] + n-butylamine [periplasm] => h [cytosol] + n-butylamine [cytosol]
